Organism: Bos taurus
Type: enzyme
EC: 1.14.14.154
General function: Secondary metabolites biosynthesis, transport and catabolism
Specific function: Catalyzes C14-demethylation of lanosterol; it transforms lanosterol into 4,4'-dimethyl cholesta-8,14,24-triene-3-beta-ol.

Reactions
Lanosterin + 3 Oxygen + 3 NADPH => 4,4-Dimethylcholesta-8,14,24-trienol + Formic acid + 3 NADP + 4 Water
24-Hydroxycholesterol + NADPH + Oxygen => (24R)-Cholest-5-ene-3-beta,7-alpha,24-triol + NADP + Water

Associated metabolites
Formic acid; NADP; NADPH; Iron; Obtusifoliol; Heme

Pathways
Steroid Biosynthesis (SMP0087233); Zymosterol biosynthesis; Zymosterol from lanosterol: step 1/6

Protein: Lanosterol 14-alpha demethylase (gene CYP51A1, UniProt Q4PJW3, BMDBP00014)